Automatic matches of the figure's words to Homo sapiens gene names (unchecked): LGR5, APC, GSK3B, CTNNB1, CCND1, LRP6, LRP5

Caption: Once activated, the LGR5 protein recruits the LRP-Frizzled receptor complex, which binds to Wnt ligands and reinforces Wnt signaling following the phosphorylation of LRP. A series of steps ensue, including the accumulation of β-catenin, which is translocated to the nucleus and, together with the TCF/LEF family of transcription factors, increases related gene expression, ultimately leading to the progression of cervical cancer.
Paper: LGR5 promotes the proliferation and tumor formation of cervical cancer cells through the Wnt/β-catenin signaling pathway. Qing Chen, et al. Oncotarget. 2014 Oct;5(19):9092-9105. PMC4253421, Figure 7
Pathway figure: LGR5 promotes the proliferation and tumor formation of cervical cancer cells through the Wnt/Beta-catenin signaling pathway
